L-homocysteine biosynthesis in Brucella abortus (strain 2308)

Class: Amino-acid biosynthesis

Sub-pathway: L-homocysteine from S-adenosyl-L-homocysteine
Step 1 of 1: Adenosylhomocysteinase, gene ahcY (BAB1_2099), UniProt Q2YQX8, EC 3.13.2.1
  S-adenosyl-L-homocysteine + H2O = L-homocysteine + adenosine [RHEA:21708]
  Cofactors: NAD(+)
  Location: Cytoplasm
  Evidence for the pathway: by sequence model
